RNA-seq and Mitochondrial DNA Analysis of Adrenal Gland Metastatic Tissue in a Patient with Renal Cell Carcinoma
RNA-seq and Mitochondrial DNA Analysis of Adrenal Gland Metastatic Tissue in a Patient with Renal Cell Carcinoma. Tomoyoshi Komiyama, et al. Biology (Basel). 2022 Apr;11(4):589. PMC9030821, F2

Association of CXC subfamily pathways in renal cell carcinoma (adrenal cancer cells). (a) Adrenal cancer cells. (b) Renal cell carcinoma. Red star: Expression-variable genes on the pathway.

Automatic matches of the figure's words to Homo sapiens gene names (unchecked): CXCL10, CXCL11, CXCL13, CXCL12, CXCL16, CXCL17, CXCR3, CXCR6, CXCL1, CXCL6, CXCL2, CXCL3, CXCL14, CXCR2
Automatic matches of the figure's words to Mus musculus gene names (unchecked): Cxcl10, Cxcl11, Cxcl13, Cxcl12, Cxcl16, Cxcl17, Cxcr3, Cxcr6, Cxcl1, Cxcl2, Cxcl3, Cxcl14, Cxcr2
